MNXR147226: phosphatidylcholine 1-acylhydrolase

Reaction: 2-Acyl-sn-glycero-3-phosphocholine (MNXM1108088) + Fatty acid (MNXM739606) = phosphatidylcholine(1+) (MNXM726687) + H2O (WATER)
Not balanced or not checked.
Compounds:
- 2-Acyl-sn-glycero-3-phosphocholine (MNXM1108088; keggC:C04233), C9H20NO7P*, charge 1, SMILES [*]C(=O)O[C@H](CO)COP(=O)(O)OCC[N+](C)(C)C
- Fatty acid (MNXM739606; keggC:C00162), CHO2*, charge 0, SMILES [*]C(=O)O
- phosphatidylcholine(1+) (MNXM726687; chebi:49183), C10H19NO8P*2, charge 1, SMILES [*]C(=O)OCC(COP(=O)(O)OCC[N+](C)(C)C)OC([*])=O
- H2O (WATER; mnx:WATER), H2O, charge 0, SMILES [H]O[H]
EC numbers: 3.1.1.32 (phospholipase A1)

The same reaction in each source database:
- KEGG R01316 (phosphatidylcholine 1-acylhydrolase): Phosphatidylcholine + H2O <=> 2-Acyl-sn-glycero-3-phosphocholine + Fatty acid
